# hsa-miR-1825

Organism: Homo sapiens
Source: miRTarBase
Content: experimentally tested microRNA to target interactions; genes are those of the organism named

Weak evidence from HITS-CLIP, PMID 19536157 (9):
SEPTIN5, PPM1F, TBC1D21, CENPO, ZNF182, INKA2, SNAP25, GJD2, HRNR

Weak evidence from HITS-CLIP, PMID 23313552 (6):
AGPS, SLC26A2, PODXL, ABCC1, VGLL2, CDK9

Weak evidence from HITS-CLIP, PMID 23824327 (10):
A2ML1, CHRFAM7A, CRIPT, ETS1, GATA6, MSANTD4, NDUFS2, OXSR1, PLPP4, TMEM105

Weak evidence from HITS-CLIP, PMID 27418678 (2):
- DDHD1 (DDHD domain containing 1)
- XRRA1 (X-ray radiation resistance associated 1)

Weak evidence from PAR-CLIP, PMID 20371350 (14):
CBX3, TRIM10, VAV3, ZNF215, ZNF286B, ZNF440, ZNF468, ZNF544, ZNF584, ZNF611, ZNF772, ZNF791, ZNF83, ZNF846

Weak evidence from PAR-CLIP, PMID 21572407 (4):
TMOD2, AGO3, ASB6, SERPINH1

Weak evidence from PAR-CLIP, PMID 22012620 (5):
RBM23, CSGALNACT1, TNFRSF13C, SLC8A1, SNRNP48

Weak evidence from PAR-CLIP, PMID 22100165 (2):
- PSG11 (pregnancy specific beta-1-glycoprotein 11)
- PSG3 (pregnancy specific beta-1-glycoprotein 3)

Weak evidence from PAR-CLIP, PMID 22291592 (2):
- KCNIP2 (potassium voltage-gated channel interacting protein 2)
- SLC16A10 (solute carrier family 16 member 10)

Weak evidence from PAR-CLIP, PMID 23446348 (8):
RFT1, VPS37B, ZNF669, TUBG1, RCC1, SHOC2, ZNF117, NAA15

Weak evidence from PAR-CLIP, PMID 23592263 (22):
- ADA2 (adenosine deaminase 2)
- B4GALT7 (beta-1,4-galactosyltransferase 7)
- CCNA2 (cyclin A2)
- E2F3 (E2F transcription factor 3)
- HAVCR2 (hepatitis A virus cellular receptor 2)
- KLF10 (KLF transcription factor 10)
- KLF6 (KLF transcription factor 6)
- MAP3K9 (mitogen-activated protein kinase kinase kinase 9)
- MRPS27 (mitochondrial ribosomal protein S27)
- PLEKHG2 (pleckstrin homology and RhoGEF domain containing G2)
- RAB40C (RAB40C, member RAS oncogene family)
- RCC2 (regulator of chromosome condensation 2)
- RER1 (retention in endoplasmic reticulum sorting receptor 1)
- SESN2 (sestrin 2)
- SLC38A2 (solute carrier family 38 member 2)
- SNAPIN (SNAP associated protein)
- SNTB1 (syntrophin beta 1)
- TNRC6B (trinucleotide repeat containing adaptor 6B)
- TSC22D1 (TSC22 domain family member 1)
- TTLL1 (TTL family tubulin polyglutamylase complex subunit L1)
- UBE2B (ubiquitin conjugating enzyme E2 B)
- ZNF557 (zinc finger protein 557)

Weak evidence from PAR-CLIP, PMID 24398324 (1):
CCDC9

Weak evidence from PAR-CLIP, PMID 26701625 (12):
- CDKN1A (cyclin dependent kinase inhibitor 1A)
- CSNK2A1 (casein kinase 2 alpha 1)
- PPP2R1A (protein phosphatase 2 scaffold subunit Aalpha)
- TRMT9B (tRNA methyltransferase 9B (putative))
- JUNB (JunB proto-oncogene, AP-1 transcription factor subunit)
- NPTXR (neuronal pentraxin receptor)
- GM2A (ganglioside GM2 activator)
- TMUB1 (transmembrane and ubiquitin like domain containing 1)
- DDI2 (DDI proteasomal shuttling factor 2)
- UBE2S (ubiquitin conjugating enzyme E2 S)
- RAB1B (RAB1B, member RAS oncogene family)
- NAB2 (NGFI-A binding protein 2)

Weak evidence from PAR-CLIP, PMID 27292025 (2):
- LHPP (phospholysine phosphohistidine inorganic pyrophosphate phosphatase)
- QSOX1 (quiescin sulfhydryl oxidase 1)
